A KEGG ortholog group

The ortholog described above: competence protein ComGG
KEGG ortholog K02249
Symbol: comGG

Genes in model organisms
Bacillus subtilis subsp. subtilis 168: comGG
